Caption: Scheme of the proposed metabolic pathway of ABZ in alfalfa.
Paper: The Identification of Metabolites and Effects of Albendazole in Alfalfa (Medicago sativa). Lucie Raisová Stuchlíková, et al. Int J Mol Sci. 2020 Aug;21(16):5943. PMC7460629, F3
Pathway figure: Scheme of the proposed metabolic pathway of ABZ in alfalfa
